Ager (MGI:MGI:893592)
GO-CAM causal activity model. Organism: Mus musculus, Homo sapiens.

Annotated activities:
- Ager has advanced glycation end-product binding [direct assay: PMID 16503878]
- PR:000045367 has heparin binding; occurs in lung [direct assay: PMID 15381690]
- Ager acts causally upstream of or within protein localization to membrane (ends in PRKCB) [mutant phenotype: PMID 18323529]
- Ager acts causally upstream of or within positive regulation of monocyte chemotactic protein-1 production (occurs in macrophage) [genetic interaction: PMID 24995813]
- Ager acts causally upstream of or within obsolete positive regulation of advanced glycation end-product receptor activity [sequence orthology: GO_REF:0000008]
- Ager acts causally upstream of or within inflammatory response [genetic interaction: PMID 21148126]
- Ager acts causally upstream of or within negative regulation of connective tissue replacement involved in inflammatory response wound healing (occurs in lung) [mutant phenotype: PMID 18245812]
- Ager acts causally upstream of or within response to hypoxia (occurs in aortic endothelial cell) [mutant phenotype: PMID 18323529]
- Ager acts causally upstream of or within obsolete negative regulation of advanced glycation end-product receptor activity [direct assay, sequence orthology: GO_REF:0000008, PMID 16503878]
- Ager acts causally upstream of or within positive regulation of JUN kinase activity (occurs in aortic endothelial cell) [mutant phenotype: PMID 18323529]
- Ager acts causally upstream of or within regulation of DNA binding [mutant phenotype: PMID 18323529]
- PR:000045351 acts causally upstream of or within positive regulation of apoptotic process [sequence orthology: GO_REF:0000008]
- Ager acts causally upstream of or within positive regulation of signaling [sequence orthology: GO_REF:0000008]
- Ager acts causally upstream of or within positive regulation of cell migration [sequence orthology: GO_REF:0000008]
- Ager acts causally upstream of or within induction of positive chemotaxis [mutant phenotype: PMID 14744997]
- Ager acts causally upstream of or within astrocyte development [mutant phenotype: PMID 22577135]
- Ager acts causally upstream of or within negative regulation of signaling [sequence orthology: GO_REF:0000008]
- Ager acts causally upstream of or within negative regulation of cell migration [sequence orthology: GO_REF:0000008]
- Ager has protein binding; input S100a7a [physical interaction: PMID 21148126]
Other statements:
- Ager (located in external side of plasma membrane) [sequence orthology: GO_REF:0000008]
- Ager (located in extracellular region) [direct assay: PMID 16503878]
- Ager (located in plasma membrane) [direct assay: PMID 27655137]
- PR:000045351 (located in nucleus) [sequence orthology: GO_REF:0000008]
- PR:000045355 (located in extracellular region) [direct assay: PMID 27655137]
- PR:000045357 (located in extracellular region) [sequence orthology: GO_REF:0000008]